VER 155008
Rattus norvegicus, Comparative Toxicogenomics Database, MeSH C550733

Interactions in context:
- [VER 155008 co-treated with Arsenic Trioxide] results in increased activity of CASP3 protein (PMID 27592447)

Effects on cell and tissue processes:
- [VER 155008 co-treated with Arsenic Trioxide] results in increased positive regulation of apoptotic DNA fragmentation, in Osteoblasts, Cells, Cultured (PMID 27592447)
